BioModels MODEL1808210002: Naski1991 - alpha-Thrombin-catalyzed conversion of Fibrinogen

Publication: PMID 2071587
Annotated as: GO:0007596

Mathematical model of blood coagulation factor alpha-thrombin and conversion of fibrinogen to fibrin with ATIII inhibition.
Publication: A kinetic model for the alpha-thrombin-catalyzed conversion of plasma levels of fibrinogen to fibrin in the presence of antithrombin III. | Naski MC, Shafer JA | The Journal of biological chemistry , 7/ 1991 , Volume 266 , Issue 20 , pages: 13003-13010 , PubMed ID: 2071587 | Department of Biological Chemistry, University of Michigan, Ann Arbor 48109. | In this study we report a kinetic model for the alpha-thrombin-catalyzed production of fibrin I and fibrin II at pH 7.4, 37 degrees C, gamma/2 0.17. The fibrin is produced by the action of human alpha-thrombin on plasma levels of human fibrinogen in the presence of the major inhibitor of alpha-thrombin in plasma, antithrombin III (AT). This model quantitatively accounts for the time dependence of alpha-thrombin-catalyzed release of fibrinopeptides A and B concurrent with the inactivation of alpha-thrombin by AT and delineates the concerted interactions of alpha-thrombin, fibrin(ogen), and AT during the production of a fibrin clot. The model also provides a method for estimating the concentration of alpha-thrombin required to produce a clot of known composition and predicts a direct relationship between the plasma concentration of fibrinogen and the amount of fibrin produced by a bolus of alpha-thrombin. The predicted relationship between the concentration of fibrinogen and the amount of fibrin produced in plasma provides a plausible explanation for the observed linkage between plasma concentrations of fibrinogen and the risk for ischemic heart disease.

Compartments: compartment (size 1)

Species
- A-alpha-B-Beta-gamma: symbol A_alpha_B_Beta_gamma; initial 5; fixed
- alpha-B-Beta-gamma: symbol alpha_B_Beta_gamma; initial 5; fixed
- alpha-B-Beta_gamma_2: symbol alpha_B_Beta_gamma_2; initial 5; fixed
- alpha-Beta-gamma: symbol alpha_Beta_gamma; initial 5; fixed
- E_0: initial 1; fixed
- FPA: initial 0; fixed
- FPB: initial 0; fixed
- AT: initial 1; fixed
- E: initial 1; fixed
- E:A-alpha-B-Beta-gamma: symbol E_A_alpha_B_Beta_gamma; initial 0; fixed
- E:alpha-B-Beta-gamma: symbol E_alpha_B_Beta_gamma; initial 0; fixed
- E:alpha-B-Beta-gamma_2: symbol E_alpha_B_Beta_gamma_2; initial 0; fixed
- E:alpha-Beta-gamma: symbol E_alpha_Beta_gamma; initial 0; fixed

Rules and equations
- E = E_0 - (E_A_alpha_B_Beta_gamma + E_alpha_B_Beta_gamma_2 + E_alpha_B_Beta_gamma + E_alpha_Beta_gamma)
- d(A_alpha_B_Beta_gamma)/dt = (-k_cat_A) * E_0 * A_alpha_B_Beta_gamma / (A_alpha_B_Beta_gamma + K_m_A * (1 + alpha_B_Beta_gamma / K_m_Bm + 2 * alpha_B_Beta_gamma_2 / K_m_b + alpha_Beta_gamma / K_d))
- d(alpha_B_Beta_gamma)/dt = -rateOf(A_alpha_B_Beta_gamma) - 2 * k_p * alpha_B_Beta_gamma^2 + 2 * k__p * alpha_B_Beta_gamma_2 - k_cat_Bm * E_0 * alpha_B_Beta_gamma / (alpha_B_Beta_gamma + K_m_Bm * (1 + A_alpha_B_Beta_gamma / K_m_A + 2 * alpha_B_Beta_gamma_2 / K_m_b + alpha_Beta_gamma / K_d))
- d(alpha_B_Beta_gamma_2)/dt = k_p * alpha_B_Beta_gamma^2 - k__p * alpha_B_Beta_gamma_2 - k_cat_b * E_0 * alpha_B_Beta_gamma_2 / (2 * alpha_B_Beta_gamma_2 + K_m_b * (1 + A_alpha_B_Beta_gamma / K_m_A + alpha_B_Beta_gamma / K_m_Bm + alpha_Beta_gamma / K_d))
- d(alpha_Beta_gamma)/dt = k_cat_Bm * E_0 * alpha_B_Beta_gamma / (alpha_B_Beta_gamma + K_m_Bm * (1 + A_alpha_B_Beta_gamma / K_m_A + 2 * alpha_B_Beta_gamma_2 / K_m_b + alpha_Beta_gamma / K_d)) + 2 * k_cat_b * E_0 * alpha_B_Beta_gamma_2 / (2 * alpha_B_Beta_gamma_2 + K_m_b * (1 + A_alpha_B_Beta_gamma / K_m_A + alpha_B_Beta_gamma / K_m_Bm + alpha_Beta_gamma / K_d))
- d(E_0)/dt = (-AT) * E * (k_1 + k_2 * (alpha_B_Beta_gamma / K_m_Bm + 2 * alpha_B_Beta_gamma_2 / K_m_b) + k_3 * alpha_Beta_gamma / K_d) / (1 + A_alpha_B_Beta_gamma / K_m_A + alpha_B_Beta_gamma / K_m_Bm + 2 * alpha_B_Beta_gamma_2 / K_m_b + alpha_Beta_gamma / K_d)
- d(FPA)/dt = -rateOf(A_alpha_B_Beta_gamma)
- d(FPB)/dt = rateOf(alpha_Beta_gamma)
- d(AT)/dt = rateOf(E_0)
- d(E_A_alpha_B_Beta_gamma)/dt = (-1) * rateOf(A_alpha_B_Beta_gamma) - k_cat_A * E_A_alpha_B_Beta_gamma
- d(E_alpha_B_Beta_gamma)/dt = k_cat_Bm * E_0 * alpha_B_Beta_gamma / (alpha_B_Beta_gamma + K_m_Bm * (1 + A_alpha_B_Beta_gamma / k_cat_A + 2 * alpha_B_Beta_gamma_2 / K_m_b + alpha_Beta_gamma / K_d)) - k_cat_Bm * E_alpha_B_Beta_gamma
- d(E_alpha_B_Beta_gamma_2)/dt = k_cat_b * E_0 * alpha_B_Beta_gamma_2 / (2 * alpha_B_Beta_gamma_2 + K_m_b * (1 + A_alpha_B_Beta_gamma / K_m_A + alpha_B_Beta_gamma / alpha_B_Beta_gamma / K_m_Bm + alpha_Beta_gamma / K_d)) - k_cat_b * E_alpha_B_Beta_gamma_2
- d(E_alpha_Beta_gamma)/dt = (-1) * rateOf(alpha_Beta_gamma)

Functions
- rateOf(a) = notanumber

Parameters
K_m_A (K_m^A) = 7.2; k_cat_A (k_cat^A) = 84; K_m_Bm (K_m^Bm) = 7.5; k_cat_Bm (k_cat^Bm) = 7.4; k_p = 0.01; k__p (k_-p) = 0.064; K_m_b (K_m^b) = 7.5; k_cat_b (k_cat^b) = 49; K_d = 10; k_1 = 0.00016; k_2 = 0.00016; k_3 = 0.0001